MNXR182978: acyl-CoA:malonyl-CoA C-acyltransferase(decarboxylating, oxoacyl- and enoyl-reducing and thioester-hydrolysing)

Reaction: acetyl-CoA (MNXM1104266) + malonyl-CoA (MNXM1106093) + 2 NADPH (MNXM738702) = CO2 (MNXM13) + 2 NADP(+) (MNXM5) + Higher fatty acid (MNXM726859) + 2 CoA (MNXM727276) + H2O (WATER)
Not balanced or not checked.
Compounds:
- acetyl-CoA (MNXM1104266; chebi:57288), C23H34N7O17P3S, charge -4, SMILES CC(=O)SCCNC(=O)CCNC(=O)[C@H](O)C(C)(C)COP(=O)([O-])OP(=O)([O-])OC[C@H]1O[C@@H](N2C=NC3=C2N=CN=C3N)[C@H](O)[C@@H]1OP(=O)([O-])[O-]
- malonyl-CoA (MNXM1106093; chebi:57384), C24H33N7O19P3S, charge -5, SMILES CC(C)(COP(=O)([O-])OP(=O)([O-])OC[C@H]1O[C@@H](N2C=NC3=C2N=CN=C3N)[C@H](O)[C@@H]1OP(=O)([O-])[O-])[C@@H](O)C(=O)NCCC(=O)NCCSC(=O)CC(=O)[O-]
- NADPH (MNXM738702; chebi:57783), C21H26N7O17P3, charge -4, SMILES NC(=O)C1=CN([C@@H]2O[C@H](COP(=O)([O-])OP(=O)([O-])OC[C@H]3O[C@@H](N4C=NC5=C4N=CN=C5N)[C@H](OP(=O)([O-])[O-])[C@@H]3O)[C@@H](O)[C@H]2O)C=CC1
- CO2 (MNXM13; chebi:16526), CO2, charge 0, SMILES O=C=O
- NADP(+) (MNXM5; chebi:58349), C21H25N7O17P3, charge -3, SMILES NC(=O)C1=CC=C[N+]([C@@H]2O[C@H](COP(=O)([O-])OP(=O)([O-])OC[C@H]3O[C@@H](N4C=NC5=C4N=CN=C5N)[C@H](OP(=O)([O-])[O-])[C@@H]3O)[C@@H](O)[C@H]2O)=C1
- Higher fatty acid (MNXM726859; seedM:cpd00487), C3H5O2*, charge 0, SMILES [*]CCC(=O)O
- CoA (MNXM727276; chebi:57287), C21H32N7O16P3S, charge -4, SMILES CC(C)(COP(=O)([O-])OP(=O)([O-])OC[C@H]1O[C@@H](N2C=NC3=C2N=CN=C3N)[C@H](O)[C@@H]1OP(=O)([O-])[O-])[C@@H](O)C(=O)NCCC(=O)NCCS
- H2O (WATER; mnx:WATER), H2O, charge 0, SMILES [H]O[H]

The same reaction in each source database:
- ModelSEED rxn39489 (acyl-CoA:malonyl-CoA C-acyltransferase(decarboxylating, oxoacyl- and enoyl-reducing and thioester-hydrolysing)): 2 NADPH + Acetyl-CoA + 2 H+ + Malonyl-CoA = H2O + 2 NADP + 2 CoA + CO2 + Higher fatty acid
